SynGO synapse annotation of Ptprt
GO-CAM causal activity model. Organism: Rattus norvegicus.
Rationale: Enhanced synapse formation by overexpression of PTPRT. Loss of synapses by knockdown of PTPRT. Knockdown of PTPRT in cultured neurons (DIV 13-16) decreased the frequency, but not amplitude of mEPSCs.. Experimental description: Materials and methods Cell culture and transfection Primary hippocampal neuronal cultures were as described earlier (Lee et al, 2003) Neuron Culture, Transfection, and Immunostaining-Primary hippocampal neuronal cultures were prepared from rat embryonic brain (embryonic day 18) DNA constructs Full-length human PTPRT (NM_133170, aa 1-1460; from a human brain cDNA library; Clontech) was subcloned into GW1-CMV.
Gene products: Ptprt

Annotated activities:
1. activity of Ptprt [PMID 19816407]
   part of: regulation of synapse organization (occurs in glutamatergic synapse (part of hippocampal formation)) [PMID 19816407]